Growth hormone (GH) signaling
Organism: Bos taurus. WikiPathways WP2890.
Classified as: growth factor signaling pathway

The growth Hormone/Insulin-Like Growth Factor axis is a complex system of ligands, binding protein and receptors which the cells use for communication of growth simulating signal. GH is released from the pituitary and by binding to the GH receptor it stimulates longitudinal growth and has anabolic effects on metabolism. Most of the growth-promoting effects of GH are mediated by IGF-1 which is produced mainly in the liver after GH stimulation. IGF-1 has crucial functions especially for embryonic growth and development. This pathway is primarily studied to understand factors that contribute to growth in bos taurus(Jiang et al.)

Steps of the pathway (the order is not curated; it follows the arrows of the diagram):
1. GH1 binds GHR
2. GHR:2xJAK2 complex -> STAT5b
3. STAT5b -> 2xSTAT5b complex
4. 2xSTAT5b complex -> IGF-1 (IGF1) [nucleus]
5. IGF-1 (IGF1) [nucleus] drives transcription or translation of IGF-1 (IGF1)
6. (IGFBP-3 (IGFBP3), IGF-1 (IGF1)) -> IGF1-IGF1R Axis (dashed line)
7. IGF1-IGF1R Axis -> Growth (dashed line)

Gene products (6): GHR, IGFBP3, IGF1, STAT5B, GH1, JAK2

Diagram labels: Nucleus
References:
- Jiang H et al. (2014) MEAT SCIENCE AND MUSCLE BIOLOGY SYMPOSIUM--mechanism of growth hormone stimulation of skeletal muscle growth in cattle. J Anim Sci. PMID 24166991